A scenario is the conversion of a defined substrate into a defined product. Each reaction list is pooled over the scenarios named above it and their alternative paths, so a single conversion may use only some of its reactions.

Scenarios: Galactose to UDP glucose; Galactose6P to Glyceraldehyde3P and GlyceroneP; Lactose to Galactose and Glucose; Lactose6P to Galactose6P and Glucose
  UDP-glucose <=> UDP-galactose (EC 5.1.3.2)
  UTP + H+ + D-Galactose 1-phosphate <=> PPi + UDP-galactose (EC 2.7.7.10)
  D-Glucose <=> beta-D-Glucose (EC 5.1.3.3)
  H2O + Lactose-6-phosphate <=> beta-D-Glucose + 6-Phospho-D-galactose (EC 3.2.1.85)
  6-Phospho-D-galactose <=> D-Tagatose 6-phosphate (EC 5.3.1.26)
  ATP + D-Tagatose 6-phosphate <=> ADP + H+ + D-Tagatose 1,6-biphosphate (EC 2.7.1.11, 2.7.1.144, 2.7.1.56)
  D-Tagatose 1,6-biphosphate <=> Glycerone-phosphate + Glyceraldehyde3-phosphate (EC 4.1.2.40)
  H2O + LACT <=> Galactose + alpha-D-Glucose (EC 3.2.1.108, 3.2.1.23)
  ATP + Galactose <=> ADP + H+ + D-Galactose 1-phosphate (EC 2.7.1.6)

The SEED subsystem above is Lactose and Galactose Uptake and Utilization.